XB-ART-57124: Disabled-2: a positive regulator of the early differentiation of myoblasts. PMID: 32607799
Organism: Xenopus laevis
Type: Gene Ontology causal activity model
Gene products: dab2.L

Activities:
1. activity of dab2.L [morpholino experiment: PMID 32607799]
   is causally upstream of or within positive regulation of myoblast differentiation [morpholino experiment: PMID 32607799]